2-deoxy-D-ribose 1-phosphate degradation in Streptococcus equi subsp. zooepidemicus (strain MGCS10565)

Class: Carbohydrate degradation

Sub-pathway: D-glyceraldehyde 3-phosphate and acetaldehyde from 2-deoxy-alpha-D-ribose 1-phosphate
Step 1 of 2: Phosphopentomutase, gene deoB (Sez_1164), UniProt B4U3E6, EC 5.4.2.7
  2-deoxy-alpha-D-ribose 1-phosphate = 2-deoxy-D-ribose 5-phosphate [RHEA:27658]
  alpha-D-ribose 1-phosphate = D-ribose 5-phosphate [RHEA:18793]
  Cofactors: Mn(2+)
  Location: Cytoplasm
  Function: Isomerase that catalyzes the conversion of deoxy-ribose 1-phosphate (dRib-1-P) and ribose 1-phosphate (Rib-1-P) to deoxy-ribose 5-phosphate (dRib-5-P) and ribose 5-phosphate (Rib-5-P), respectively.
  Evidence for the pathway: by sequence model
Step 2 of 2: Deoxyribose-phosphate aldolase, gene deoC (Sez_0934), UniProt B4U2S5, EC 4.1.2.4
  2-deoxy-D-ribose 5-phosphate = D-glyceraldehyde 3-phosphate + acetaldehyde [RHEA:12821]
  Location: Cytoplasm
  Evidence for the pathway: by sequence model
